YOR296W (SGD:S000005822)
Organism: Saccharomyces cerevisiae S288C
Type: Gene Ontology causal activity model

Annotated activities:
- YOR296W has no recorded biological process [no data found: GO_REF:0000015]
- YOR296W has no recorded molecular function [no data found: GO_REF:0000015]
Other statements:
- YOR296W (located in cytoplasm) [high throughput direct assay: PMID 14562095]